Pathway figure: Ginsenoside Rg1 regulates mitochondrial quality control
Paper: Targeting mitochondrial quality control: Ginsenoside Rg1 as a therapeutic candidate for neuromuscular diseases. Xiaoqing Cai, et al. J Ginseng Res. 2026 Mar;50(2). PMC12959284, F1
Candidate Homo sapiens genes, from OCR of the figure and alias matching: FIS1, MFF, OPA1, PINK1, TFAM, KIF5B, MYO19
Candidate Mus musculus genes, from OCR of the figure and alias matching: Fis1, Mff, Opa1, Pink1, Tfam, Kif5b, Myo19

Caption: Ginsenoside Rg1 regulates mitochondrial quality control. Mitochondrial dynamics: This process includes the fission of a single mitochondrion into two mitochondria, mediated by the mitochondrial proteins Fis1, MFF, Drp1, MiD 49, and MiD 50, and the fusion of two mitochondria into a single mitochondrion, mediated by the mitochondrial proteins OPA1 and Mfn1/2. Mitophagy: After mitochondrial damage, the PINK1/Parkin signaling pathway is activated, and damaged mitochondria are encapsulated by autophagosomes to generate mitochondrial autophagosomes, which are subsequently phagocytosed and degraded by lysosomes. Mitochondrial biogenesis: PGC-1α enters the nucleus, where it stimulates Nrf1/2. Nrf1/2 then triggers the transcription of nuclear-encoded components of the respiratory chain and TFAM, promoting mitochondrial protein synthesis, mtDNA replication and transcription, and mitochondrial gene expression. Mitocytosis: Migrating cells form migrasomes, and damaged mitochondria are transported to migrasomes for elimination via the assistance of Drp1, HIF5B, and Myo 19. Created using Figdraw 2.0: www.figdraw.com
